MNXR159197: Lipoyl-adenylate protein ligase

Reaction: Lipoyl-adenylate (MNXM1093288) = Lipoate (protein bound) (MNXM147499) + AMP (MNXM728294)
Not balanced or not checked.
Compounds:
- Lipoyl-adenylate (MNXM1093288; biggM:lipamp)
- Lipoate (protein bound) (MNXM147499; biggM:lipopb)
- AMP (MNXM728294; chebi:456215), C10H12N5O7P, charge -2, SMILES NC1=NC=NC2=C1N=CN2[C@@H]1O[C@H](COP(=O)([O-])[O-])[C@@H](O)[C@H]1O

The same reaction in each source database:
- BiGG LIPAMPL_1 (Lipoyl-adenylate protein ligase): AMP C10H12N5O7P + Lipoate (protein bound) = Lipoyl-adenylate
